Effects of Cdk4 disruption on the pathways controlling senescence and transformation
Cdk4 disruption renders primary mouse cells resistant to oncogenic transformation, leading to Arf/p53-independent senescence . Xianghong Zou, et al. Genes Dev. 2002 Nov 15;16(22):2923-2934. PMC187486, F8

Effects of Cdk4 disruption on the pathways controlling senescence and transformation. (A) Senescence response of wild-type cells to Ras activation. (B) Ras-induced transformation with inactivated Ink4a/Arf/p53 pathway. (C) Senescence rendered by Cdk4 disruption.

Text mining of the figure suggests these Homo sapiens genes: MDM2, CDK4, CDK2
Text mining of the figure suggests these Mus musculus genes: ras, Mdm2, Cdk4, Cdk2
